Kinetic measurements of one enzymatic reaction
Escherichia coli: polyphosphate kinase (EC 2.7.4.1), ppk (P0A7B1). Source: Polyphosphate kinase as a nucleoside diphosphate kinase in Escherichia coli and Pseudomonas aeruginosa (PMID 9012801).
  - forward direction; 37 °C; concentration(CDP) 0.001 M, concentration(unknown compound) 0.0029 mg/ml, kcat 0.1667 s^-1, concentration(Polyphosphate) 0.0001 M

Reaction: CDP + Polyphosphate <-> CTP + Polyphosphate (SABIO-RK)